EC 1.3.8.15: 3-(aryl)acrylate reductase

Reaction catalysed:
- phloretate + oxidized [electron-transfer flavoprotein] + H(+) = (E)-4-coumarate + reduced [electron-transfer flavoprotein]
- 3-phenylpropanoate + oxidized [electron-transfer flavoprotein] + H(+) = (E)-cinnamate + reduced [electron-transfer flavoprotein]
- indole-3-propanoate + oxidized [electron-transfer flavoprotein] + H(+) = (E)-3-(indol-3-yl)acrylate + reduced [electron-transfer flavoprotein]
Comments:
- The enzyme, found in some amino acid-fermenting anaerobic bacteria, participates in the fermentation pathways of L-phenylalanine, L-tyrosine, and L-tryptophan.
- Unlike EC 1.3.1.31, this enzyme has minimal activity with crotonate.
Class: Oxidoreductases (EC 1.-.-.-) > Acting on the CH-CH group of donors (EC 1.3.-.-) > With a flavin as acceptor (EC 1.3.8.-)
Rhea reactions: phloretate + oxidized [electron-transfer flavoprotein] + H(+) = (E)-4-coumarate + reduced [electron-transfer flavoprotein] (RHEA:59992); 3-phenylpropanoate + oxidized [electron-transfer flavoprotein] + H(+) = (E)-cinnamate + reduced [electron-transfer flavoprotein] (RHEA:59996); indole-3-propanoate + oxidized [electron-transfer flavoprotein] + H(+) = (E)-3-(indol-3-yl)acrylate + reduced [electron-transfer flavoprotein] (RHEA:60104)
Cofactors recorded on its proteins: FAD (1)
Pathways recorded on its proteins:
- Amino-acid degradation (1)

Swiss-Prot proteins (1 in 1 organisms):
- Clostridium sporogenes (strain ATCC 15579): acdA (J7TF92)
